Causal activity model. Organism: Homo sapiens.

1. hormone activity, enabled by GCG [sequence similarity: GO_REF:0000024]
   input: GCGR [GO_REF:0000024]
   occurs in: extracellular region [GO_REF:0000024]
   part of: adenylate cyclase-activating G protein-coupled receptor signaling pathway [GO_REF:0000024]
   directly positively regulates (+) step 2 (GCGR glucagon receptor activity) [curator inference, sequence similarity: GO_REF:0000024, PMID 9365819]
2. glucagon receptor activity, enabled by GCGR [direct assay: PMID 32193322, PMID 9287038]
   input: GNAS [PMID 32193322]
   occurs in: plasma membrane (part of hepatocyte) [PMID 9287038]
   part of: positive regulation of gluconeogenesis [PMID 35767325]
   directly positively regulates (+) step 3 (GNAS adenylate cyclase activator activity) [direct assay: PMID 32193322]
3. adenylate cyclase activator activity, enabled by GNAS [curator inference: PMID 17110384]
   input: ADCY6 [PMID 17110384]
   occurs in: plasma membrane (part of hepatocyte) [GO_REF:0000052]
   part of: positive regulation of gluconeogenesis [GO_REF:0000024]
   directly positively regulates (+) step 4 (ADCY6 adenylate cyclase activity) [curator inference: PMID 17110384]
4. adenylate cyclase activity, enabled by ADCY6 [direct assay: PMID 17110384]
   occurs in: plasma membrane (part of hepatocyte) [GO_REF:0000033]
   output: 3',5'-cyclic AMP [PMID 17110384]
   part of: positive regulation of gluconeogenesis [GO_REF:0000024]
5. cAMP-dependent protein kinase activity, enabled by PRKACA [direct assay: PMID 21812984]
   input: CREB1 [GO_REF:0000024]
   occurs in: nucleus (part of hepatocyte) [PMID 21085490]
   part of: positive regulation of gluconeogenesis [GO_REF:0000024]
   small-molecule activator (+): 3',5'-cyclic AMP
   directly positively regulates (+) step 7 (CREB1 DNA-binding transcription activator activity, RNA polymerase II-specific) [sequence similarity: GO_REF:0000024]
6. transcription coactivator activity, enabled by CRTC2 [biological aspect of ancestor: GO_REF:0000033]
   input: CREB1 [GO_REF:0000024]
   occurs in: nucleus (part of hepatocyte) [GO_REF:0000033]
   part of: positive regulation of gluconeogenesis [GO_REF:0000024]
   directly positively regulates (+) step 7 (CREB1 DNA-binding transcription activator activity, RNA polymerase II-specific) [sequence similarity: GO_REF:0000024]
7. DNA-binding transcription activator activity, RNA polymerase II-specific, enabled by CREB1 [direct assay: PMID 11522779]
   input: G6PC1 [GO_REF:0000024]; PCK1 [GO_REF:0000024]
   occurs in: nucleus (part of hepatocyte) [PMID 11522779]
   part of: positive regulation of gluconeogenesis [GO_REF:0000024]
   indirectly positively regulates (+) step 9 (PCK1 phosphoenolpyruvate carboxykinase (GTP) activity) [direct assay: PMID 11522779]; step 8 (G6PC1 glucose-6-phosphatase activity) [sequence similarity: GO_REF:0000024]
8. glucose-6-phosphatase activity, enabled by G6PC1 [direct assay: PMID 8211187]
   occurs in: endoplasmic reticulum membrane (part of hepatocyte) [PMID 10318794]
   part of: gluconeogenesis [PMID 8211187]
9. phosphoenolpyruvate carboxykinase (GTP) activity, enabled by PCK1 [direct assay: PMID 30193097]
   occurs in: cytosol (part of hepatocyte) [PMID 32322062]
   part of: gluconeogenesis [PMID 30193097]

Gene products: ADCY6, CREB1, CRTC2, G6PC1, GCG, GCGR, GNAS, PCK1, PRKACA

Model: Positive regulation of gluconeogenesis by OXM/GCGR (Human)
2026-10-13: GCGR, GNAS, ADCY6, PKA moved from part_of GO:0007189 to part_of GO:0045722 'positive regulation of gluconeogenesis', same evidence as the glucagon model gomodel:6ab067da00007273 (see its comment: GCGR IDA PMID:35767325 + ISS MGI:99572; GNAS ISS MGI:95777 PMID:16239968; ADCY6 ISS MGI:87917 PMID:31918924, indirect; PKA ISS MGI:97592 PMID:23292513). OXM hormone activity deliberately LEFT on GO:0007189: PubMed search found no data showing native OXM drives gluconeogenesis (only rat hepatocyte glycine cleavage PMID:9365819, mouse glycogenolysis PMID:22421924, and synthetic OXM-based/dual-agonist pharmacology).
Built by claude4go with curator 2026-10-12; source table reviewed and corrected (MF specificity, cAMP small-molecule link, one CREB1 unit per target, evidence). Mostly abstract-level evidence; full texts not read.
GNAS->ADCY6: human ADCY6 activated by Galpha-s in vitro (PMID:17110384, abstract; Gs species not stated) -> IC. ADCY6 choice for hepatocyte: mouse glucagon/ADCY6/cAMP/PKA/CREB pathway in hepatocytes (PMID:31918924).
OXM->GCGR: rat hepatocytes, OXM (1 uM) stimulates glycine cleavage flux, ~40% blocked by GCGR antagonist (PMID:9365819, abstract) -> ISS from rat Gcg/Gcgr. OXM is a low-affinity GCGR agonist; its main receptor is GLP1R. Supporting: hamster insulinoma OXM displaces glucagon binding (PMID:8828464); mouse OXM GCGR agonism/liver glycogenolysis (PMID:22421924).
PKA->CREB1 Ser133: PMID:2573431 (rat PC12) -> ISS RGD. CRTC2: mouse TORC2 regulates fasting gluconeogenic CREB transcription (PMID:16148943) -> ISS MGI. CREB1->PCK1/G6PC1: mouse CREB mutants reduce gluconeogenic gene expression (PMID:11557984) -> ISS MGI; note that in that study CREB acts largely via PGC-1 (not modelled). Not modelled: PKA-SIK2 control of CRTC2, CBP/p300, PGC-1alpha.